Participants:
- N-octanoylanthranilate: CHEBI:143722; formula C15H20NO3, charge -1; SMILES CCCCCCCC(=O)Nc1ccccc1C(=O)[O-]
- H2O [water]: CHEBI:15377; formula H2O, charge 0; SMILES O
- anthranilate: CHEBI:16567; formula C7H6NO2, charge -1; SMILES Nc1ccccc1C(=O)[O-]
- octanoate: CHEBI:25646; formula C8H15O2, charge -1; SMILES CCCCCCCC(=O)[O-]
- H(+) [hydron]: CHEBI:15378; formula H, charge 1; SMILES [H+]
Reaction SMILES (left to right): CCCCCCCC(=O)NC1=C(C(=O)[O-])C=CC=C1.[H]O[H]>>NC1=C(C(=O)[O-])C=CC=C1.CCCCCCCC(=O)[O-].[H+]
Status: approved, chemically balanced.

Enzymes curated in Swiss-Prot (2 proteins, 1 organisms):
- Rhodococcus erythropolis (Arthrobacter picolinophilus): aqdA2, Probable N-octanoylanthranilate hydrolase AqdA2 (A0A0E4AET8; physiological direction left-to-right; curator inference; PMID:26319870); aqdA1, Probable N-octanoylanthranilate hydrolase AqdA1 (A0A0G3FWY4; physiological direction left-to-right; curator inference; PMID:26319870)

Literature: PMID:26319870

These participants make up RHEA:60356: N-octanoylanthranilate + H2O = anthranilate + octanoate + H(+)
